Organism: Homo sapiens
Specific function: Acts as a receptor for kynurenic acid, an intermediate in the tryptophan metabolic pathway. The activity of this receptor is mediated by G-proteins that elicit calcium mobilization and inositol phosphate production through G(qi/o) proteins.
Domains: 7tm_1 (PF00001)

## Pathways
Neuroactive ligand-receptor interaction (map04080)

## Gene Ontology
Biological process: negative regulation of voltage-gated calcium channel activity; negative regulation of neuronal action potential; chemokine-mediated signaling pathway; positive regulation of Rho protein signal transduction; elevation of cytosolic calcium ion concentration involved in phospholipase C-activating G-protein coupled signaling pathway; G-protein coupled receptor signaling pathway; cytoskeleton organization; elevation of cytosolic calcium ion concentration
Cellular component: plasma membrane; integral to plasma membrane
Molecular function: G protein-coupled receptor activity; C-X-C chemokine receptor activity

## References
PMID 14702039, PMID 15815621, PMID 15489334, PMID 9479505, PMID 11017071, PMID 16754668

Protein: G-protein coupled receptor 35 (gene GPR35, UniProt Q9HC97, HMDBP13667); also called Kynurenic acid receptor, KYNA receptor